C1x-C8x:*-*:C1y+O2x-C8y+O2x; C1y-C8y:*-*:C1x+C5x+C8y-C8x+C8y+C8y
KEGG reaction class RC00805 (atom-type changes at the reaction centre, the different atoms and the matched atoms)

Substrate-product pairs:
  (-)-Vestitone / 2'-Hydroxyformononetin
  Biochanin A / Dihydrobiochanin A
  2'-Hydroxydaidzein / 2'-Hydroxydihydrodaidzein
  Genistein / Dihydrogenistein
  Daidzein / (R)-Dihydrodaidzein
  Ferreirin / 2'-Hydroxybiochanin A
  2',7-Dihydroxy-4',5'-methylenedioxyisoflavone / (+)-Sophorol
  2',7-Dihydroxy-4',5'-methylenedioxyisoflavone / (-)-Sophorol

Reactions:
  Dihydrobiochanin A + NADP+ <=> Biochanin A + NADPH + H+ (R02954)
  2'-Hydroxydihydrodaidzein + NADP+ <=> 2'-Hydroxydaidzein + NADPH + H+ (R03962)
  2'-Hydroxyformononetin + NADPH + H+ <=> (-)-Vestitone + NADP+ (R06562)
  2'-Hydroxybiochanin A + NADPH + H+ <=> Ferreirin + NADP+ (R06563)
  2',7-Dihydroxy-4',5'-methylenedioxyisoflavone + NADPH + H+ <=> (+)-Sophorol + NADP+ (R07747)
  2',7-Dihydroxy-4',5'-methylenedioxyisoflavone + NADPH + H+ <=> (-)-Sophorol + NADP+ (R07751)
  Daidzein + NADPH + H+ <=> (R)-Dihydrodaidzein + NADP+ (R13054)
  Genistein <=> Dihydrogenistein (R13061)

Pathways:
  Isoflavonoid biosynthesis (rn00943)
  Degradation of flavonoids (rn00946)
  Metabolic pathways (rn01100)
  Biosynthesis of secondary metabolites (rn01110)

Orthologs:
  2'-hydroxyisoflavone reductase [EC:1.3.1.45] (K05281)
  daidzein reductase [EC:1.3.1.-] (K26069)
